multiple organisms: enzymatic reactions outside pathways, EC 3.5

Source: MetaCyc

Reactions:
- pyrazinamide + H2O => ammonium + pyrazine-2-carboxylate (EC 3.5.1.4; PYRAZIN-RXN)
   enzyme: pyrazinamidase [Escherichia coli], encoded by pncA (b1768); located in cytosol
- H2O + N-(4-aminobenzoyl)-L-glutamate => 4-aminobenzoate + L-glutamate (EC 3.5.1.-; RXN0-5040)
   enzyme: p-aminobenzoylglutamate hydrolase, gene not recorded
   enzyme: p-aminobenzoyl-glutamate hydrolase [Escherichia coli], encoded by abgB (b1337) + abgA (b1338); cofactors: Mn2+; located in cytosol
- a peptidoglycan + H2O => a deacetylated peptidoglycan + acetate (EC 3.5.1.104; RXN-11290)
   enzyme: peptidoglycan-N-acetylglucosamine deacetylase [Bacillus cereus], encoded by BC_1960; cofactors: Co2+; inhibited by Zn2+, Cu2+
- N-acetyl-L-aspartate + H2O => L-aspartate + acetate (EC 3.5.1.15; RXN-13680)
   enzyme: aspartodeacetylase [Homo sapiens], encoded by ASPA (P45381); cofactors: Zn2+
- D-phenylhydantoin + H2O => N-carbamoyl-D-phenylglycine + H+ (EC 3.5.2.-; RXN0-275)
   enzyme: phenylhydantoinase [Escherichia coli], encoded by hyuA (b2873); cofactors: Mn2+; located in cytosol
- a peptidoglycan dimer with pentapeptide stems (meso-diaminopimelate containing) + H2O => a peptidoglycan dimer with pentapeptide stem (meso-diaminopimelate containing) + L-alanyl-γ-D-glutamyl-meso-2,6-diaminopimeloyl-D-alanyl-D-alanine (EC 3.5.1.28; RXN-16938)
   enzyme: N-acetylmuramoyl-L-alanine amidase [Escherichia coli], encoded by amiA (b2435); activated by murein hydrolase activator EnvC, an L-1-phosphatidyl-sn-glycerol; located in periplasm (sensu Gram-negative Bacteria)
   enzyme: N-acetylmuramoyl-L-alanine amidase [Escherichia coli], encoded by amiB (b4169); activated by murein hydrolase activator EnvC; located in periplasm (sensu Gram-negative Bacteria)
   enzyme: N-acetylmuramoyl-L-alanine amidase [Escherichia coli], encoded by amiC (b2817); activated by murein hydrolase activator NlpD; located in periplasm (sensu Gram-negative Bacteria)
- S-adenosyl-L-homocysteine + H2O + H+ => ammonium + S-inosyl-L-homocysteine (EC 3.5.4.28; S-ADENOSYLHOMOCYSTEINE-DEAMINASE-RXN)
   enzyme: S-adenosylhomocysteine deaminase [Thermotoga maritima], encoded by mtaD (TM_0936); cofactors: Zn2+
- VAI-1-2 + H2O => L-homoserine lactone + octanoate (EC 3.5.1.97; RXN-10045)
   enzyme: octanoyl-L-homoserine lactone acylase, gene not recorded (protein acyl-homoserine lactone acylase α subunit + acyl-homoserine lactone acylase β subunit)
   enzyme: Acyl-homoserine-lactone acylase [Ralstonia sp. XJ12B], encoded by aiiD
- hydantoin + H2O <=> N-carbamoylglycine + H+ (EC 3.5.2.2; RXN-11217)
   enzyme: dihydropyrimidinase [Homo sapiens], encoded by DPYS (Q14117)
   enzyme: hydantoin amidohydrolase [Rattus norvegicus], encoded by Dpys (Q63150)
- an N-carbamoyl-L-amino acid + H2O + 2 H+ => an L-amino acid + ammonium + CO2 (EC 3.5.1.87; 3.5.1.87-RXN)
   enzyme: N-carbamoyl-L-amino-acid hydrolase, encoded by hyuC (Q92MZ4)
- N4-acetylcytidine + H2O => cytidine + acetate + H+ (EC 3.5.1.135; RXN-21270)
   enzyme: N(4)-acetylcytidine amidohydrolase [Escherichia coli], encoded by yqfB (b2900); located in cytosol
- poly-β-1,6-N-acetyl-D-glucosamine + H2O => partially deacetylated poly-β-1,6-N-acetyl-D-glucosamine + acetate (EC 3.5.1.-; RXN0-5414)
   enzyme: poly-β-1,6-N-acetyl-D-glucosamine N-deacetylase [Escherichia coli], encoded by pgaB (b1023); cofactors: Fe2+; located in outer membrane (sensu Gram-negative Bacteria)
- a [protein]-L-glutamine + H2O => a [protein]-α-L-glutamate + ammonium (EC 3.5.1.44; CHEBDEAMID-RXN)
   enzyme: protein-glutamine glutaminase, gene not recorded (protein CheB-Pasp)
   enzyme: protein-glutamine glutaminase [Escherichia coli], encoded by cheB
- PAI-1 + H2O => L-homoserine lactone + 3-oxo-dodecanoate (EC 3.5.1.97; RXN-10042)
   enzyme: acyl-homoserine lactone deacylase [Oncorhynchus mykiss], encoded by sst2 (Q91194)
   enzyme: 3-oxododecanoyl-L-homoserine lactone acylase, gene not recorded (protein acyl-homoserine lactone acylase α subunit + acyl-homoserine lactone acylase β subunit)
   enzyme: Acyl-homoserine-lactone acylase [Ralstonia sp. XJ12B], encoded by aiiD
   enzyme: Acyl-homoserine-lactone acylase [Pseudomonas aeruginosa], encoded by pvdQ (Q9I194;Q91194;Q91194)
- α-acetyldigitoxin + H2O => digitoxin + acetate + H+ (EC 3.5.1.M13; RXN-20979)
   enzyme: α-acetyldigitoxin 15′-O-acetylesterase [Digitalis lanata], encoded by AJ011567 (O82681)
- (2Z,4E)-2-aminomuconate + H2O => (2Z,4E)-2-hydroxyhexa-2,4-dienedioate + ammonium (EC 3.5.99.11; RXN-8845)
   enzyme: 2-aminomuconate deaminase (2-hydroxymuconate-forming), gene not recorded
   enzyme: 2-aminomuconate deaminase (2-hydroxymuconate-forming) [Comamonas testosteroni], encoded by cnbZ
- an S-(1-hydroxy-2-oxopropyl)-[protein]-L-cysteine + H2O => a [protein]-L-cysteine + (R)-lactate + H+ (EC 3.5.1.124; RXN-17634)
   enzyme: protein deglycase [Escherichia coli], encoded by hchA (b1967); located in cytosol
   enzyme: a [protein]-L-cysteine-S-1-hydroxypropan-2-one deglycase [Homo sapiens], encoded by PARK7 (Q99497); located in cytoplasm, nucleus
- N-carbobenzyloxy-L-glutamine + H2O + H+ => benzyl alcohol + L-glutamine + CO2 (EC 3.5.1.133; RXN-19542)
   enzyme: N-carbobenzyloxy-L-glutamine aminoacylase [Corynebacterium striatum], encoded by agaA (Q8GGD4); cofactors: Zn2+; inhibited by ethylenediamine-N,N'-disuccinate, pentetate
- ureidomalonate + H2O => 1-carboxymalonamate + ammonium (EC 3.5.1.131; RXN-20067)
   enzyme: ureidomalonate hydrolase [Pseudomonas sp. ADP], encoded by atzE (Q936X3)
   enzyme: 1-carboxybiuret hydrolase [Pseudomonas sp. ADP], encoded by atzG
- ochratoxin A + H2O => ochratoxin alpha + L-phenylalanine (EC 3.5.1.-; RXN-21094)
   enzyme: enzyme [Alcaligenes faecalis], encoded by AbgB
- streptothricin F + H2O <=> streptothricin F acid (EC 3.5.2.19; RXN-11751)
   enzyme: streptothricin F hydrolase [Streptomyces albulus], encoded by sttH (Q1MW86)
- urea-1-carboxylate + H2O + 3 H+ => 2 CO2 + 2 ammonium (EC 3.5.1.54; ALLOPHANATE-HYDROLASE-RXN)
   enzyme: allophanate hydrolase [Saccharomyces cerevisiae], encoded by DUR1,2 (YBR208C); activated by Mg2+ (allosteric)
   enzyme: allophanate hydrolase [Rhizobium leguminosarum], encoded by atzF (Q1M8E8)
   enzyme: Allophanate hydrolase [Pseudomonas sp. ADP], encoded by atzF (Q936X2)
- L-proline amide + H2O => L-proline + ammonium (EC 3.5.1.101; RXN-10758)
   enzyme: L-proline amide hydrolase [Pseudomonas azotoformans], encoded by laaA (Q76KX0); inhibited by Ag+, phenylhydrazine, Zn2+, Hg2+, Cd2+
- (Z)-3-ureidoacrylate + H2O + H+ => (Z)-3-aminoacrylate + CO2 + ammonium (EC 3.5.1.110; RXN-12894)
   enzyme: Ureidoacrylate amidohydrolase RutB [Escherichia coli], encoded by rutB (b1011); located in cytosol
- Nα-[(2E)-3-methylhex-2-enoyl]-L-glutamine + H2O => (2E)-3-methylhex-2-enoate + L-glutamine (EC 3.5.1.133; RXN-19539)
   enzyme: Nα-[(2E)-3-methylhex-2-enoyl]-L-glutamine aminoacylase [Corynebacterium striatum], encoded by agaA (Q8GGD4); cofactors: Zn2+; inhibited by ethylenediamine-N,N'-disuccinate, pentetate
- L-citrulline + H2O + 2 H+ => L-ornithine + CO2 + ammonium (EC 3.5.1.20; CITRULLINASE-RXN)
   enzyme: citrullinase, gene not recorded
- stearoyl ethanolamide + H2O => stearate + ethanolamine (EC 3.5.1.60; RXN-20508)
   enzyme: stearoylethanolamide amidohydrolase [Homo sapiens], encoded by FAAH (O00519); inhibited by 19-hydroxy-1,1,1-trifluoro-10(Z)-nonadecen-2-one, linoleoyl ethanolamide (competitive); located in membrane
- (Z)-2-methylureidoacrylate + H2O + H+ => (Z)-2-methylaminoacrylate + CO2 + ammonium (EC 3.5.1.110; RXN-12895)
   enzyme: Ureidoacrylate amidohydrolase RutB [Escherichia coli], encoded by rutB (b1011); located in cytosol
- a nitrile + 2 H2O => a carboxylate + ammonium (EC 3.5.5.1; 3.5.5.1-RXN)
   enzyme: nitrilase, gene not recorded (protein nitrilase subunit)
   enzyme: nitrilase [Synechocystis sp. PCC 6803], encoded by merR
- an N-methoxy-N-methyl-N'-phenylurea compound + H2O => N,O-dimethylhydroxylamine + CO2 + 3,4-disubstituted-aniline (EC 3.5.1.M21, 3.5.1.M20; RXN-21351)
   enzyme: enzyme, encoded by puhB (B8R4K0), puhA (B8R4L9)
   enzyme: enzyme [Variovorax sp. WDL1], encoded by hylA (M1KWK0)
- a glycosphingolipid + H2O <=> a lyso-glycosphingolipid + a fatty acid (EC 3.5.1.69; 3.5.1.69-RXN)
   enzyme: sphingolipid ceramide N-deacylase, encoded by Q8RTY6; located in extracellular space
- penicillin G + H2O => 6-aminopenicillanate + phenylacetate (EC 3.5.1.11; RXN-17099)
   enzyme: penicillin G amidase, gene not recorded (protein acyl coenzyme A: isopenicillin N acyltransferase β subunit + acyl coenzyme A: isopenicillin N acyltransferase α subunit)
   enzyme: penicillin amidase [Penicillium chrysogenum], encoded by penDE
- an N-acyl-L-aspartate + H2O => L-aspartate + a carboxylate (EC 3.5.1.15; ASPARTOACYLASE-RXN)
   enzyme: aspartoacylase [Homo sapiens], encoded by ASPA (P45381); cofactors: Zn2+
- H+ + 7,8-dihydro-8-oxoguanine + H2O <=> urate + ammonium (EC 3.5.4.32; RXN-11455)
   enzyme: 8-oxoguanine deaminase [Pseudomonas aeruginosa], encoded by PA0142; cofactors: Zn2+
- AAI-1 + H2O => L-homoserine lactone + 3-oxooctanoate (EC 3.5.1.97; RXN-10046)
   enzyme: 3-oxooctanoy-L-homoserine lactone acylase, gene not recorded (protein acyl-homoserine lactone acylase α subunit + acyl-homoserine lactone acylase β subunit)
   enzyme: Acyl-homoserine-lactone acylase [Ralstonia sp. XJ12B], encoded by aiiD
- a penicillin + H2O => 6-aminopenicillanate + a carboxylate (EC 3.5.1.11; PENICILLIN-AMIDASE-RXN)
   enzyme: penicillin amidase, gene not recorded (protein penicillin amidase β subunit + penicillin amidase α subunit)
   enzyme: penicillin amidase [Escherichia coli], encoded by pac
- propionamide + H2O => propanoate + ammonium (EC 3.5.1.4; RXN-14727)
   enzyme: propionamide amidase, gene not recorded (protein amidase subunit)
   enzyme: amidase, encoded by amiE
- a [protein] N-terminal-formyl-L-methionine + H2O => an N-terminal L-methionyl-[protein] + formate (EC 3.5.1.88; 3.5.1.88-RXN)
   enzyme: peptide deformylase [Escherichia coli], encoded by def (b3287); cofactors: Fe2+; inhibited by 5-chloro-2-propyl-3-[2''-(1H-tetrazol-5-ylmethyl)-[1,1',4',1'']terphenyl-4-yl]-3H-imidazo[4,5-b]pyridine (competitive), actinonin, 4-(4-hydroxyphenoxy)-3,5-diiodophenyl acetate (competitive), calpeptin, o-phenanthroline, hydrogen peroxide; located in cytosol
- an N-(long-chain-acyl)ethanolamine + H2O => a long-chain fatty acid + ethanolamine (EC 3.5.1.60; 3.5.1.60-RXN)
   enzyme: N-(long-chain-acyl)ethanolamine deacylase, gene not recorded (protein N-acylethanolamine-hydrolyzing acid amidase β subunit + N-acylethanolamine-hydrolyzing acid amidase α subunit)
   enzyme: N-(long-chain-acyl)ethanolamine deacylase [Homo sapiens], encoded by NAAA
- N,N'-diacetylchitobiose 6'-phosphate + H2O <=> N-monoacetylchitobiose 6'-phosphate + acetate (EC 3.5.1.105; RXN0-7001)
   enzyme: chitin disaccharide deacetylase [Escherichia coli], encoded by chbG (b1733); located in cytosol
- (+)-7-epi-jasmonoyl-L-isoleucine + H2O => (+)-7-epi-jasmonate + L-isoleucine (EC 3.5.1.127; RXN-18484)
   enzyme: jasmonoyl-L-isoleucine hydrolase [Arabidopsis thaliana], encoded by ILL4 (At1g51760); cofactors: Mn2+; located in endoplasmic reticulum
   enzyme: jasmonoyl-L-isoleucine hydrolase [Arabidopsis thaliana], encoded by ILL6 (At1g44350); cofactors: Mn2+
- N,N',N''-triacetylchitotriose + H2O => N,N''-diacetylchitotriose + acetate (EC 3.5.1.-; RXN-12679)
   enzyme: chitotriose N'-deacetylase [Vibrio cholerae], encoded by cod (Q9KSH6); located in extracellular space
- 1-nitrobiuret + H2O => 1-carboxynitrourea + ammonium (EC 3.5.1.131; RXN-20068)
   enzyme: 1-nitrobiuret hydrolase [Pseudomonas sp. ADP], encoded by atzE (Q936X3)
   enzyme: 1-carboxybiuret hydrolase [Pseudomonas sp. ADP], encoded by atzG
- Man9GlcNAc2-[protein]  (isomer 9A1,2,3B1,2,3) + H2O => a [protein]-L-aspartate + α-D-Man-(1→2)-α-D-Man-(1→2)-α-D-Man-(1→3)-[α-D-Man-(1→2)-α-D-Man-(1→3)-[α-D-Man-(1→2)-α-D-Man-(1→6)]-α-D-Man-(1→6)]-β-D-Man-(1→4)-β-D-GlcNAc-(1→4)-α-D-glucosaminylamine (EC 3.5.1.52; RXN-18912)
   enzyme: peptide:N-glycanase [Saccharomyces cerevisiae], encoded by PNG1 (YPL096W); located in cytosol, cytoplasm, nucleus
- a nylon-6 linear oligomer + H2O <=> 6-aminohexanoate linear dimer (EC 3.5.1.117; RXN-3963)
   enzyme: 6-aminohexanoate oligomer endohydrolase, gene not recorded (protein 6-aminohexanoate oligomer hydrolase polypeptide I + 6-aminohexanoate oligomer hydrolase polypeptide II)
   enzyme: 6-aminohexanoate-oligomer endohydrolase [Arthrobacter sp. KI72], encoded by nylC
- (R)-piperazine-2-carboxamide + H2O => (R)-piperazine-2-carboxylate + ammonium (EC 3.5.1.100; RXN-10759)
   enzyme: (R,S)-piperazine-2-carboxamide amidase [Pseudomonas sp. MCI3434], encoded by ramA (Q75SP7)
- an N6-(1-hydroxy-2-oxopropyl)-[protein]-L-lysine + H2O => a [protein]-L-lysine + (R)-lactate (EC 3.5.1.124; RXN-17632)
   enzyme: protein deglycase [Escherichia coli], encoded by yhbO (b3153), yajL (b0424), hchA (b1967); located in cytosol
   enzyme: L-lysine-N-1-hydroxypropan-2-one deglycase [Homo sapiens], encoded by PARK7 (Q99497); located in cytoplasm, nucleus
- Nα-(3-hydroxy-3-methylhexanoyl)-L-glutamine + H2O => 3-hydroxy-3-methylhexanoate + L-glutamine (EC 3.5.1.133; RXN-19540)
   enzyme: Nα-(3-hydroxy-3-methylhexanoyl)-L-glutamine aminoacylase [Corynebacterium striatum], encoded by agaA (Q8GGD4); cofactors: Zn2+; inhibited by pentetate, ethylenediamine-N,N'-disuccinate
- 4-hydroxybenzoate 1-phenylethylidene + H2O => 4-hydroxybenzoate + acetophenone hydrazone + H+ (EC 3.5.99.-; RXN-16459)
   enzyme: 4-hydroxybenzoate 1-phenylethylidene hydrazidase, encoded by hydA (A0A0A1H115)
- linoleoyl ethanolamide + H2O => linoleate + ethanolamine (EC 3.5.1.60; RXN-20509)
   enzyme: linoleoylethanolamide amidohydrolase [Homo sapiens], encoded by FAAH (O00519); inhibited by 19-hydroxy-1,1,1-trifluoro-10(Z)-nonadecen-2-one, linoleoyl ethanolamide (competitive); located in membrane
- oleoyl ethanolamide + H2O => oleate + ethanolamine (EC 3.5.1.60; RXN-20506)
   enzyme: oleoylethanolamide amidohydrolase [Homo sapiens], encoded by FAAH (O00519); inhibited by 19-hydroxy-1,1,1-trifluoro-10(Z)-nonadecen-2-one, linoleoyl ethanolamide (competitive); located in membrane
- (S)-azetidine-2-carboxylate + H2O => 2-hydroxy-4-aminobutanoate (EC 3.5.2.-; RXN-19327)
   enzyme: azetidine-2-carboxylate hydrolase [Pseudomonas sp. A2C], encoded by A2CH (B2Z3V8); located in periplasm (sensu Gram-negative Bacteria)
- oleamide + H2O => oleate + ammonium (EC 3.5.1.99; RXN-10756)
   enzyme: oleamide amidohydrolase [Homo sapiens], encoded by FAAH2 (Q6GMR7); located in membrane
   enzyme: oleamide hydrolase [Homo sapiens], encoded by FAAH (O00519); located in membrane
- isoproturon + H2O + H+ => dimethylamine + CO2 + 4-(propan-2-yl)aniline (EC 3.5.1.M21; RXN-21352)
   enzyme: enzyme, encoded by puhB (B8R4K0), puhA (B8R4L9)
- N-acetylputrescine + H2O => putrescine + acetate (EC 3.5.1.62; ACETYLPUTRESCINE-DEACETYLASE-RXN)
   enzyme: acetylpolyamine amidohydrolase [Mycoplana ramosa], encoded by aphA (Q48935); cofactors: Zn2+; inhibited by 8-hydroxyquinoline
- an N-carbamoyl D-amino acid + H2O + 2 H+ <=> a D-amino acid + ammonium + CO2 (EC 3.5.1.77; 3.5.1.77-RXN)
   enzyme: N-carbamoyl-D-amino acid amidohydrolase, gene not recorded (protein N-carbamoyl-D-amino acid amidohydrolase subunit)
- H+ + 5-fluorocytosine + H2O => 5-fluorouracil + ammonium (EC 3.5.4.1; RXN-14129)
   enzyme: 5-fluorocytosine deaminase [Klebsiella pneumoniae], encoded by KPN_00632 (A6T661)
   enzyme: 5-fluorocytosine deaminase [Saccharomyces cerevisiae], encoded by FCY1 (YPR062W); cofactors: Zn2+
- an N-acylated aliphatic-L-amino acid + H2O => a carboxylate + an aliphatic L-amino acid (EC 3.5.1.14; AMINOACYLASE-RXN)
   enzyme: aminoacylase [Homo sapiens], encoded by ACY1 (Q03154); cofactors: Zn2+; located in cytosol
- N,N'-diacetylchitobiose + H2O => N-acetyl-β-D-glucosaminyl-(1→4)-D-glucosamine + acetate (EC 3.5.1.105; RXN-11313)
   enzyme: chitin disaccharide deacetylase [Vibrio alginolyticus], encoded by deaA (Q99PX1); inhibited by Hg2+, Ag+
   enzyme: N,N'-diacetylchitobiose deacetylase, encoded by cod1 (A6P4T5); located in extracellular space
   enzyme: chitin disaccharide deacetylase [Escherichia coli], encoded by chbG (b1733); located in cytosol
- H+ + an adenosine34 in [tRNAArg2] + H2O => an inosine34 in [tRNAArg2] + ammonium (EC 3.5.4.-; RXN0-1081)
   enzyme: tRNA adenosine34 deaminase [Escherichia coli], encoded by tadA (b2559); cofactors: Zn2+; located in cytosol
- 4-hydroxy-2-nonenal-N-acetyl-L-cysteine + H2O => S-(4-hydroxy-nonenal-3-yl)-L-cysteine + acetate (EC 3.5.1.-; RXN-13679)
   enzyme: 4-hydroxy-2-nonenal-N-acetyl-L-cysteine deacetylase [Homo sapiens], encoded by ACY3 (Q96HD9); activated by Ni2+, Co2+
- 2-nitroimidazole + H2O => 1,3-dihydro-2H-imidazol-2-one + nitrite + H+ (EC 3.5.99.9; RXN-13558)
   enzyme: 2-nitroimidazole nitrohydrolase [Mycobacterium sp. JS330], encoded by nnhA (F4ZCI3)
- acetamide + H2O => acetate + ammonium (EC 3.5.1.4; RXN-14728)
   enzyme: acetamide amidase, gene not recorded (protein amidase subunit)
   enzyme: amidase, encoded by amiE
- N-benzylformamide + H2O => formate + benzylamine (EC 3.5.1.91; 3.5.1.91-RXN)
   enzyme: N-benzylformamide deformylase [Arthrobacter pascens], encoded by nfdA (Q68AP4); cofactors: Zn2+; inhibited by o-phenanthroline, Zn2+, L-dithiothreitol, N-ethylmaleimide, Ag+, Sn2+, Cu2+, p-chloromercuribenzoate, phenylhydrazine, 8-hydroxyquinoline, Hg2+
- 3-phenylpropionitrile + 2 H2O => 3-phenylpropanoate + ammonium (EC 3.5.5.1; RXN-18229)
   enzyme: 3-phenylpropionitrile nitrilase [Arabidopsis thaliana], encoded by NIT1 (At3g44310), NIT3 (At3g44320), NIT2 (At3g44300)
- a [protein]-N4-(N-acetyl-β-D-glucosaminyl)-L-asparagine + H2O => N-acetyl-β-glucosaminylamine + a [protein]-L-aspartate + H+ (EC 3.5.1.52; 3.5.1.52-RXN)
   enzyme: peptide:N-glycanase [Saccharomyces cerevisiae], encoded by PNG1 (YPL096W); located in cytosol, cytoplasm, nucleus
- succinamate + H2O => succinate + ammonium (EC 3.5.1.3, 3.5.1.131; RXN-20069)
   enzyme: succinamate hydrolase [Pseudomonas sp. ADP], encoded by atzE (Q936X3)
   enzyme: omega-amidase [Pseudomonas sp. ADP], encoded by atzG
- butachlor + H2O => 2-chloro-N-(2,6-diethylphenyl)acetamide + butoxymethanol (EC 3.5.99.M2; RXN-17541)
   enzyme: butachlor butoxymethanol hydrolase, gene not recorded (protein butachlor butoxymethanol hydrolase monomer)
   enzyme: enzyme, encoded by chlH
- a [protein]-N6-acetyl-L-lysine + H2O => a [protein]-L-lysine + acetate (EC 3.5.1.-; RXN-18952)
   enzyme: protein-acetyllysine deacetylase [Homo sapiens], encoded by LOXL3 (P58215); located in cytoplasm, nucleus, extracellular space, membrane
- a β-D-glucosyl-N-acylsphingosine + H2O => 1-O-β-D-glucosylsphingosine + a fatty acid (EC 3.5.1.109; RXN-12340)
   enzyme: glucosylceramide deacylase, gene not recorded (protein sphingomyelin deacylase)
- glutathionylspermidine + H2O <=> glutathione + spermidine (EC 3.5.1.78; GSPAMID-RXN)
   enzyme: glutathionylspermidine amidase, gene not recorded
   enzyme: glutathionylspermidine amidase [Escherichia coli], encoded by gss (b2988); inhibited by γ-Glu-Ala-Gly-CHO, hydrogen peroxide, iodoacetamide; located in cytosol
   enzyme: glutathionylspermidine amidase [Crithidia fasciculata], encoded by gspS, TryS
- streptothricin D + H2O <=> streptothricin D acid (EC 3.5.2.-; RXN-11753)
   enzyme: streptothricin D hydrolase [Streptomyces albulus], encoded by sttH (Q1MW86)
- β-alaninamide + H2O => β-alanine + ammonium (EC 3.5.1.100; RXN-10760)
   enzyme: β-alanine amide amidase [Pseudomonas sp. MCI3434], encoded by ramA (Q75SP7); inhibited by Mn2+, p-chloromercuribenzoate, N-ethylmaleimide, Zn2+, Cd2+, Pb2+, Ni2+, Ag+, Co2+, Hg2+, Cu2+
- 5-methylcytosine + H2O + H+ => thymine + ammonium (EC 3.5.4.1; RXN-14197)
   enzyme: 5-methylcytosine deaminase [Saccharomyces cerevisiae], encoded by FCY1 (YPR062W); cofactors: Zn2+
   enzyme: 5-methylcytosine deaminase [Klebsiella pneumoniae], encoded by KPN_00632 (A6T661)
- an Nα-acyl-L-glutamine + H2O => a carboxylate + L-glutamine (EC 3.5.1.133; RXN-19541)
   enzyme: Nα-acyl-L-glutamine aminoacylase [Corynebacterium striatum], encoded by agaA (Q8GGD4); cofactors: Zn2+; inhibited by pentetate, ethylenediamine-N,N'-disuccinate
- a β-lactam + H2O => a substituted β-amino acid + H+ (EC 3.5.2.6; BETA-LACTAMASE-RXN)
   enzyme: carbapenemase [Elizabethkingia meningoseptica], encoded by blaB (O08498); inhibited by EDTA, dipicolinate, o-phenanthroline
   enzyme: β-lactamase [Staphylococcus aureus], encoded by pbp4 (P72355)
   enzyme: penicillinase [Escherichia coli], encoded by dacA (b0632); inhibited by p-chloromercuribenzoate; located in periplasm (sensu Gram-negative Bacteria), inner membrane (sensu Gram-negative Bacteria)
   enzyme: PSE-4 β-lactamase [Pseudomonas aeruginosa], encoded by blaP1a (Q7BHK2); located in periplasm (sensu Gram-negative Bacteria)
   enzyme: β-lactamase [Escherichia coli], encoded by ampC (b4150); located in periplasm (sensu Gram-negative Bacteria)
   enzyme: β-lactamase [Escherichia coli], encoded by dacD (b2010); located in periplasm (sensu Gram-negative Bacteria), inner membrane (sensu Gram-negative Bacteria)
- palmitoyl ethanolamide + H2O => palmitate + ethanolamine (EC 3.5.1.60; RXN-20507)
   enzyme: palmitoylethanolamine deacylase, gene not recorded (protein N-acylethanolamine-hydrolyzing acid amidase β subunit + N-acylethanolamine-hydrolyzing acid amidase α subunit)
   enzyme: palmitoyl ethanolamide amidohydrolase [Homo sapiens], encoded by FAAH2 (Q6GMR7); located in membrane
   enzyme: palmitoylethanolamide amidohydrolase [Homo sapiens], encoded by FAAH (O00519); inhibited by linoleoyl ethanolamide (competitive), 19-hydroxy-1,1,1-trifluoro-10(Z)-nonadecen-2-one; located in membrane
   enzyme: N-(long-chain-acyl)ethanolamine deacylase [Homo sapiens], encoded by NAAA
- (R,S)-piperidine-2-carboxamide + H2O => L-pipecolate + ammonium (EC 3.5.1.101; RXN-10757)
   enzyme: (R,S)-piperidine-2-carboxamide [Pseudomonas azotoformans], encoded by laaA (Q76KX0)
- a phthalylamide + H2O => phthalate + a substituted amine + H+ (EC 3.5.1.79; 3.5.1.79-RXN)
   enzyme: Phthalyl amidase, gene not recorded (protein phthalyl amidase)
   enzyme: phthalyl amidase [Xanthobacter agilis], encoded by no name given
- an N-acylated aromatic-L-amino acid + H2O => a carboxylate + an aromatic L-amino acid (EC 3.5.1.114; RXN-13683)
   enzyme: N-acyl-aromatic-L-amino-acid amidohydrolase [Homo sapiens], encoded by ACY3 (Q96HD9)
- an Nω-(1-hydroxy-2-oxopropyl)-[protein]-L-arginine + H2O => a [protein]-L-arginine + (R)-lactate + H+ (EC 3.5.1.124; RXN-17630)
   enzyme: L-arginine-N-1-hydroxypropan-2-one deglycase [Homo sapiens], encoded by PARK7 (Q99497); located in cytoplasm, nucleus
   enzyme: protein deglycase [Escherichia coli], encoded by hchA (b1967); located in cytosol
